Caption: In red are the steps whose activity has been demonstrated in this work by genetic approaches. Downstream of biotic stimuli (Pst or flg22), both MPK3 and MPK6 are required to activate production of LOX1-dependent oxylipins such as FAHs (9-HPOD(T)E) and/or reactive ketones (9-KOD(T)E). Our pharmacological data strongly suggest that the latter compounds modulate the activity of putative thiol-containing targets responsible for biotic signal transduction. Downstream of this step, SA is required to convey the biotic stress signal. In a COI1-dependent manner, COR inhibits the accumulation of SA through the activity of three NAC transcription factors and orchestrates the stomatal reopening . On the other hand, the ABA-dependent pathway that is triggered upon abiotic stress requires the protein kinases OST1 and MPK9 or MPK12. As one of the final effectors required for the regulation of osmotic pressure in guard cells, activation of the slow-type anion channel SLAC1 is necessary for stomatal closure in response to both biotic stress and ABA. Not depicted in this model are the data provided by this work and supporting the involvement of ABA in the guard cell potentiation required for optimizing responses to biotic stress.
Paper: An Abscisic Acid-Independent Oxylipin Pathway Controls Stomatal Closure and Immune Defense in Arabidopsis . Jean-Luc Montillet, et al. PLoS Biol. 2013 Mar;11(3):e1001513. PMC3602010, F7
Pathway figure: An Abscisic Acid-Independent Oxylipin Pathway Controls Stomatal Closure and Immune Defense in Arabidopsis
